Organism: Homo sapiens

Regulation collected from pathway and interaction resources:
1. ATM (Serine-protein kinase ATM) acts on [this gene product] [SPIKE; PMID 17525332]
2. Binding partners, no direction known: RPLP0 [HINT, HPRD, SPIKE; PMID 33961781, 16169070]

Intercellular roles and location: intracellular

Target: KRI1
Identifier: Q8N9T8
Protein name: Protein KRI1 homolog